Pathway figure: Hippo Pathway in Regulating Drug Resistance of Glioblastoma
Paper: Hippo Pathway in Regulating Drug Resistance of Glioblastoma. Giacomo Casati, et al. Int J Mol Sci. 2021 Dec;22(24):13431. PMC8705144, F3
Automatic matches of the figure's words to Homo sapiens gene names (unchecked): SAV1, MST1, LATS1, LATS2, SAMD9L, NF2, PRCC

Caption: Hippo Pathway deregulated in human cancer, from the top: alteration of the tumor suppressor gene NF2 in the Papillary renal cell carcinomas (PRCC) []. Generally, it has been shown that the transcription factor YAP is a determining element in the progression of renal cancer, particularly in PRCC because it promotes tumor angiogenesis and its silencing increases the apoptotic rate and causes arrest of the cell cycle [,]. In the non-small cell lung cancer (NSCLC) the loss of function of some key Hippo Pathway genes, as well LATS1/2 and NF2, causes resistance to BET protein inhibitors (BETi) [,,]. In osteosarcoma cells, methotrexate and doxorubicin (Dox) drugs damage the kinases MST1/2 and LATS1/2 activity by decreasing the phosphorylation of YAP allowing its translocation into the nucleus [,]. Drugs resistance is characteristic of this pathology and is one of the main causes of poor prognosis []. The overexpression of the YAP1 gene is present in Breast cancer (BC). YAP can induce EMT, increase the number of tumor stem cells and inhibit cell apoptosis in vitro [,,]. In the Pancreatic ductal adenocarcinoma (PDAC) YAP is overexpressed in tumor samples from pancreatic cancer patients [,,,,]. Furthermore, YAP acts as a transcriptional switch down stream of KRAS, supporting the expression of genes that promote neoplastic proliferation and stromal response []. Created with Biorender.com.
